(Gal)3 (GalNAc)1 (GlcNAc)1
KEGG glycan G10127

Properties
  Mass: 910.8
  Composition: (Gal)3 (GalNAc)1 (GlcNAc)1

Cross-references
  CCSD
  GlyTouCan: G33433YV
  JCGGDB: JCGG-STR015186
